MNXR201896: reaction in the MetaNetX namespace

Reaction: PMF [side 1] + sulfate [side 2] + phosphate [side 1] = PMF [side 2] + sulfate [side 1] + phosphate [side 2]
Mass and charge balanced. Transport between compartments.
Compounds:
- PMF (MNXM01; mnx:PMF), H, charge 1, SMILES [H+]
- sulfate (MNXM58; chebi:16189), O4S, charge -2, SMILES O=S(=O)([O-])[O-]
- phosphate (MNXM9; chebi:43474), HO4P, charge -2, SMILES [H]OP(=O)([O-])[O-]

The same reaction in each source database:
- Rhea 73391: sulfate(out) + phosphate(in) + H(+)(in) = sulfate(in) + phosphate(out) + H(+)(out)
